Compound: Mastoparan
KEGG compound C15947

[Properties]
* Sequence: Ile Asn Leu Lys Ala Leu Ala Ala Leu Ala Lys Lys Ile Leu-NH2
* Type: Peptide
* Organism: Vespula lewisii [UP:MAST_VESLE]

[Classification]
* Natural toxins > Venoms > Bee venoms > Peptides

[Cross-references]
* PubChem: 47205263
* ChEBI: 78496
* NIKKAJI: J372.210D
